MNXR130120: Glycolaldehyde dehydrogenase (NADPH utilizing)

Reaction: 2 H(+) (MNXM1) + glycolate (MNXM222) + NADPH (MNXM738702) = NADP(+) (MNXM5) + glycolaldehyde (MNXM734590) + H2O (WATER)
Mass and charge balanced.
Compounds:
- H(+) (MNXM1; mnx:PROTON), H, charge 1, SMILES [H+]
- glycolate (MNXM222; chebi:29805), C2H3O3, charge -1, SMILES O=C([O-])CO
- NADPH (MNXM738702; chebi:57783), C21H26N7O17P3, charge -4, SMILES NC(=O)C1=CN([C@@H]2O[C@H](COP(=O)([O-])OP(=O)([O-])OC[C@H]3O[C@@H](N4C=NC5=C4N=CN=C5N)[C@H](OP(=O)([O-])[O-])[C@@H]3O)[C@@H](O)[C@H]2O)C=CC1
- NADP(+) (MNXM5; chebi:58349), C21H25N7O17P3, charge -3, SMILES NC(=O)C1=CC=C[N+]([C@@H]2O[C@H](COP(=O)([O-])OP(=O)([O-])OC[C@H]3O[C@@H](N4C=NC5=C4N=CN=C5N)[C@H](OP(=O)([O-])[O-])[C@@H]3O)[C@@H](O)[C@H]2O)=C1
- glycolaldehyde (MNXM734590; chebi:17071), C2H4O2, charge 0, SMILES O=CCO
- H2O (WATER; mnx:WATER), H2O, charge 0, SMILES [H]O[H]
EC numbers: 1.2.1.19 (aminobutyraldehyde dehydrogenase); 1.2.1.21 (glycolaldehyde dehydrogenase); 1.2.1.4 (aldehyde dehydrogenase (NADP(+)))

The same reaction in each source database:
- BiGG GCALDDy (Glycolaldehyde dehydrogenase (NADPH utilizing)): Glycolate C2H3O3 + 2 H+ + Nicotinamide adenine dinucleotide phosphate - reduced = Glycolaldehyde + H2O H2O + Nicotinamide adenine dinucleotide phosphate
- SABIO-RK 10877: H2O + NADP+ + Glycolaldehyde = H+ + NADPH + Glycolate
